a 2-demethylmenaquinol (cpd43499) in ModelSEED biochemistry

Formed in:
- H+ + 1-4-Dihydroxy-2-naphthoate + an all-trans-polyprenyl diphosphate <=> CO2 + PPi + a 2-demethylmenaquinol (rxn49776)
Consumed in:
- S-Adenosyl-L-methionine + a 2-demethylmenaquinol <=> S-Adenosyl-homocysteine + H+ + a menaquinol (rxn51576)